# Oseltamivir
KEGG compound C08092

Properties
  Formula: C16H28N2O4
  Exact mass: 312.2049
  Mol weight: 312.40

Comment
  Same as: D08306

Cross-references
  CAS: 196618-13-0
  PubChem: 10292
  ChEBI: 7798
  NIKKAJI: J871.765F
